Exchange in Yarrowia lipolytica CLIB122
Subsystem of OptFlux repository model iYali4, a genome-scale metabolic model of Yarrowia lipolytica CLIB122. It holds 151 reactions and 1 gene.

- raffinose_C18H32O16 -> D-fructose_C6H12O6 + melibiose_C12H22O11 in the extracellular. raffinose invertase, encoded by YALI0F05192g.
Boundary reactions, extracellular, leaves the system: (1-3)-beta-D-glucan; (R)-lactate_C3H6O3; (R)-mevalonate_C6H12O4; (S)-lactate_C3H6O3; 2-isopropylmalate_C7H12O5; carbon dioxide_CO2; citrate_C6H8O7; L-glycine_C2H5NO2; L-alanine_C3H7NO2; L-arabinitol_C5H12O5; L-asparagine_C4H8N2O3; L-aspartate_C4H7NO4; L-glutamate_C5H9NO4; L-lysine_C6H14N2O2; L-serine_C3H7NO3; L-threonine_C4H9NO3; myo-inositol_C6H12O6; palmitate_C16H32O2; stearate_C18H36O2; urea_CH4N2O.
Boundary reactions, extracellular, closed by default: (R)-carnitine_C7H15NO3; (R)-pantothenate_C9H17NO5; (R,R)-2,3-butanediol; (S)-malate_C4H6O5; 1-(sn-glycero-3-phospho)-1D-myo-inositol_C9H18O11P; 1-acylglycerophosphocholine_C9H20NO7PR; 2'-deoxyadenosine_C10H13N5O3; 2'-deoxyguanosine_C10H13N5O4; 2'-deoxyinosine_C10H12N4O4; 2'-deoxyuridine; 2-oxoglutarate_C5H6O5; 4-aminobenzoate_C7H7NO2; 5-aminolevulinate_C5H9NO3; 5-formyltetrahydrofolic acid_C20H21N7O7; 7,8-diaminononanoate_C9H20N2O2; 8-amino-7-oxononanoate_C9H17NO3; 9H-xanthine_C5H4N4O2; acetaldehyde_C2H4O; acetate_C2H4O2; adenine_C5H5N5; adenosine 3',5'-bismonophosphate_C10H11N5O10P2; adenosine_C10H13N5O4; allantoate_C4H8N4O4; allantoin_C4H6N4O3; trehalose_C12H22O11; alpha-D-glucosamine 6-phosphate_C6H14NO8P; bicarbonate_CHO3; biotin_C10H16N2O3S; choline_C5H14NO; cytidine_C9H13N3O5; cytosine_C4H5N3O; D-arabinose_C5H10O5; D-fructose_C6H12O6; D-galactose_C6H12O6; D-galacturonate; D-glucitol_C6H14O6; D-mannose_C6H12O6; D-ribose_C5H10O5; D-xylose_C5H10O5; decanoate_C10H20O2; deoxycytidine_C9H13N3O4; dTTP_C10H17N2O14P3; episterol_C28H46O; ergosterol_C28H44O; ethanol_C2H6O; ethanolamine_C2H7NO; fecosterol_C28H46O; FMN_C17H21N4O9P; folate; formate_CH2O2; fumarate_C4H4O4; gamma-aminobutyrate_C4H9NO2; glutathione disulfide_C20H32N6O12S2; glutathione_C10H17N3O6S; glycerol_C3H8O3; glycolaldehyde_C2H4O2; glyoxylate_C2H2O3; guanine_C5H5N5O; guanosine_C10H13N5O5; hexadecanal_C16H32O; hypoxanthine_C5H4N4O; inosine_C10H12N4O5; iron_Fe; isoamyl acetate; isoamylol_C5H12O; L-arabinose_C5H10O5; L-arginine_C6H14N4O2; L-cysteine_C3H7NO2S; L-glucitol_C6H14O6; L-glutamine_C5H10N2O3; L-histidine_C6H9N3O2; L-homoserine_C4H9NO3; L-isoleucine_C6H13NO2; L-leucine_C6H13NO2; L-methionine_C5H11NO2S; L-phenylalanine_C9H11NO2; L-proline_C5H9NO2; L-sorbose_C6H12O6; L-tryptophan_C11H12N2O2; L-tyrosine_C9H11NO3; L-valine_C5H11NO2; lanosterol_C30H50O; laurate_C12H24O2; maltose_C12H22O11; nicotinate_C6H5NO2; NMN_C11H15N2O8P; octanoate_C8H16O2; ornithine_C5H13N2O2; oxaloacetate_C4H4O5; palmitoleate_C16H30O2; pectin; potassium_K.H; putrescine_C4H12N2; pyridoxine_C8H11NO3; pyruvate_C3H4O3; riboflavin_C17H20N4O6; S-adenosyl-L-methionine_C15H22N6O5S; S-methyl-L-methionine_C6H13NO2S; sn-glycero-3-phosphocholine_C8H21NO6P; sodium_Na.H; spermidine_C7H19N3; spermine_C10H26N4; succinate_C4H6O4; sucrose_C12H22O11; sulphite_H2O3S; taurine_C2H7NO3S; TDP; thiamine; TMP; thymidine_C10H14N2O5; uracil_C4H4N2O2; uridine_C9H12N2O6; xanthosine_C10H12N4O6; xylitol_C5H12O5; zymosterol_C27H44O; 14-demethyllanosterol_C29H48O; ergosta-5,7,22,24(28)-tetraen-3beta-ol_C28H42O; butyrate; hexanoate; oleate_C18H34O2; myristate_C14H28O2; raffinose_C18H32O16; melibiose_C12H22O11.
Boundary reactions, extracellular, both ways: ammonium_H3N; D-glucose_C6H12O6; H+_p+1; oxygen_O2; phosphate_H3O4P; sulphate_H2O4S; H2O_H2O.